Organism: Homo sapiens

Ligands in cell-cell communication lists:
TGFB1 (Transforming growth factor beta-1 proprotein): listed by ICELLNET v2; Cytokine: TGF; PMID 29376829
TGFB2 (Transforming growth factor beta-2 proprotein): listed by ICELLNET v2; Cytokine: TGF; PMID 29376829
TGFB3 (Transforming growth factor beta-3 proprotein): listed by ICELLNET v2; Cytokine: TGF; PMID 29376829

Receptor: TGFBR1+ACVR1